Pathway figure: DREB A-5 Transcription Factor ScDREB5 From Syntrichia caninervis Enhanced Salt Tolerance by Regulating Jasmonic Acid Biosynthesis in Transgenic Arabidopsis
Paper: The DREB A-5 Transcription Factor ScDREB5 From Syntrichia caninervis Enhanced Salt Tolerance by Regulating Jasmonic Acid Biosynthesis in Transgenic Arabidopsis. Jinyuan Liu, et al. Front Plant Sci. 2022;13:857396. PMC9019590, F8

Caption: The model of the ScDREB5 regulatory network involved in salt stress responses. Enhanced activities of antioxidant enzymes in the ScDREB5-overexpression line resulting in decreased ROS accumulation, improving the expression of SOS pathway and stress-related genes, thus improving salt stress tolerances. ScDREB5 can activate the expression of JA biosynthesis related genes, modulating the JA content, thus improve salt stress tolerance in Arabidopsis. ↑, ↓ indicate upregulation, downregulation, respectively.
